MNXR172135: alcohol dehydrogenase (nicotinoprotein)

Reaction: acrolein (MNXM2345) + 4-(hydroxylamino)-N,N-dimethylaniline (MNXM2616) = N,N-dimethyl-4-nitrosoaniline (MNXM2697) + allyl alcohol (MNXM3212)
Mass and charge balanced.
Compounds:
- acrolein (MNXM2345; chebi:15368), C3H4O, charge 0, SMILES C=CC=O
- 4-(hydroxylamino)-N,N-dimethylaniline (MNXM2616; chebi:59991), C8H12N2O, charge 0, SMILES CN(C)C1=CC=C(NO)C=C1
- N,N-dimethyl-4-nitrosoaniline (MNXM2697; chebi:59990), C8H10N2O, charge 0, SMILES CN(C)C1=CC=C(N=O)C=C1
- allyl alcohol (MNXM3212; chebi:16605), C3H6O, charge 0, SMILES C=CCO
EC numbers: 1.1.99.36 (alcohol dehydrogenase (nicotinoprotein))

The same reaction in each source database:
- SABIO-RK 14245: 2-Propen-1-ol + N,N-Dimethyl-4-nitrosoaniline = Acrolein + 4-(Hydroxylamino)-N,N-dimethylaniline
